Organism: Salmonella schwarzengrund (strain CVM19633)

Member: Ethanolamine ammonia-lyase small subunit, gene eutC (SeSA_A2691), UniProt B4TR32, EC 4.3.1.7
  ethanolamine = acetaldehyde + NH4(+) [RHEA:15313]
  Cofactors: adenosylcob(III)alamin
  Location: Bacterial microcompartment
  Evidence for the pathway: by sequence model

Pathway: ethanolamine degradation (amine and polyamine degradation) in Salmonella schwarzengrund (strain CVM19633).
